Automatic matches of the figure's words to Homo sapiens gene names (unchecked): FAT4, E2F5, CTNNB1, CCND1

Caption: a. FAT4 knockdown upregulated the expression of E2F5 suggesting a link between the two genes. b. A suggested mechanism of EMT and cell cycle regulation by FAT4 based on Western blot obtained data. Inhibition of FAT4 regulates the expression of EMT markers and promotes cell cycle progression via the suggested pathway. The solid lines indicate the results obtained from the previous study [], while the dotted lines indicate results of our western blotting experiments
Paper: FAT4 silencing promotes epithelial-to-mesenchymal transition and invasion via regulation of YAP and β-catenin activity in ovarian cancer. Shika Hanif Malgundkar, et al. BMC Cancer. 2020;20:374. PMC7197128, F6
Pathway figure: FAT4 silencing promotes epithelial-to-mesenchymal transition and invasion via regulation of YAP and Beta-catenin activity in ovarian cancer
